A biochemical reaction

## Equation
ATP + 5,6,7,8-Tetrahydromethanopterin + L-Glutamate <=> ADP + Orthophosphate + Tetrahydrosarcinapterin

## Compounds
ATP (C00002, C10H16N5O13P3)
ADP (C00008, C10H15N5O10P2)
Orthophosphate (C00009, H3PO4)
L-Glutamate (C00025, C5H9NO4)
5,6,7,8-Tetrahydromethanopterin (C01217, C30H45N6O16P)
Tetrahydrosarcinapterin (C18802, C35H52N7O19P)

## Substrate-product pairs
ATP / ADP (RC00002)
L-Glutamate / Tetrahydrosarcinapterin (RC00064)
5,6,7,8-Tetrahydromethanopterin / Tetrahydrosarcinapterin (RC00141)

## Pathways
Folate biosynthesis (map00790)
Biosynthesis of cofactors (map01240)

The reaction described above: tetrahydromethanopterin:alpha-L-glutamate ligase (ADP-forming)
KEGG reaction R09594

## Enzymes
tetrahydrosarcinapterin synthase (EC 6.3.2.33)

## Orthologs
tetrahydromethanopterin:alpha-L-glutamate ligase (mptN, K15740)

## Cross-references
RHEA: 30570
